a cis,cis-delta17,35-C54:2-[acp] (cpd28412) in ModelSEED biochemistry

formula C68H128N3O9PR2S, charge 0; SMILES *[NH2+][C@@H](COP(=O)([O-])OCC(C)(C)[C@@H](O)C(=O)NCCC(=O)NCCSC(=O)CCCCCCCCCCCCCCC/C=C\CCCCCCCCCCCCCCCC/C=C\CCCCCCCCCCCCCCCCCC)C(*)=O

Synonyms: cis-cis-D17-35-C54-2-ACPs

MetaCyc cis-cis-D17-35-C54-2-ACPs

Formed in:
- NADH + H+ + a trans-delta2-cis,cis-delta17,35-C54:3-[acp] <=> NAD + a cis,cis-delta17,35-C54:2-[acp] (rxn26604, EC 1.3.1.10)
Consumed in:
- Malonyl-acyl-carrierprotein- + a cis,cis-delta17,35-C54:2-[acp] <=> CO2 + Holo-ACP-Synthases + a cis,cis-delta19,37-3-oxo-C56:2-[acp] (rxn26641, EC 2.3.1.179)
- Malonyl-acyl-carrierprotein- + a cis,cis-delta17,35-C54:2-[acp] <=> CO2 + ACP + a cis,cis-delta19,37-3-oxo-C56:2-[acp] (rxn40750, EC 2.3.1.cv)